Complex: ANP32A-PPARG complex
Species: Homo sapiens
Database: CORUM
Description: Complex formation appears in the presence and absence of PPARG agonist BRL49653.
Synonyms: pp32-PPARG complex
Functions: nucleus; cellular response to hormone stimulus
Cell line: MCF-7 cells
Purification: coimmunoprecipitation
Reference: PMID 15308690

Subunits (2):
- ANP32A (acidic nuclear phosphoprotein 32 family member A): Acidic leucine-rich nuclear phosphoprotein 32 family member A
- PPARG (peroxisome proliferator activated receptor gamma): Peroxisome proliferator-activated receptor gamma
